Abcc1 mouse PMID:17272743
GO-CAM causal activity model. Organism: Mus musculus.
Gene products: Abcc1

Activities:
1. activity of Abcc1 [mutant phenotype: PMID 17272743]
   is causally upstream of or within step 2 (glutathione transport) [mutant phenotype: PMID 17272743]
2. glutathione transport
   occurs in: vasculature [PMID 17272743]
   part of: response to angiotensin [PMID 17272743]
3. activity of Abcc1 [mutant phenotype: PMID 17272743]
   is causally upstream of or within step 4 (vasodilation) [mutant phenotype: PMID 17272743]
4. vasodilation
   occurs in: blood vessel endothelium [PMID 17272743]
   part of: response to angiotensin [PMID 17272743]
5. activity of Abcc1 [mutant phenotype: PMID 17272743]
   is causally upstream of or within step 6 (vasodilation) [mutant phenotype: PMID 17272743]
6. vasodilation
   occurs in: aorta [PMID 17272743]
   part of: response to angiotensin [PMID 17272743]
7. activity of Abcc1 [mutant phenotype: PMID 17272743]
   is causally upstream of or within step 8 (superoxide anion generation) [mutant phenotype: PMID 17272743]
8. superoxide anion generation
   occurs in: aorta [PMID 17272743]
   part of: response to angiotensin [PMID 17272743]
9. activity of Abcc1 [mutant phenotype: PMID 17272743]
   is causally upstream of or within step 10 (gene expression) [mutant phenotype: PMID 17272743]
10. gene expression
   occurs in: aorta [PMID 17272743]
   part of: response to angiotensin [PMID 17272743]
11. activity of Abcc1 [mutant phenotype: PMID 17272743]
   is causally upstream of or within step 12 (cell redox homeostasis) [mutant phenotype: PMID 17272743]
12. cell redox homeostasis
   occurs in: aorta [PMID 17272743]
   part of: response to angiotensin [PMID 17272743]
13. activity of Abcc1 [mutant phenotype: PMID 17272743]
   is causally upstream of or within step 14 (intracellular nitrogen homeostasis) [mutant phenotype: PMID 17272743]
14. intracellular nitrogen homeostasis
   occurs in: aorta [PMID 17272743]
   part of: response to angiotensin [PMID 17272743]
15. activity of Abcc1 [mutant phenotype: PMID 17272743]
   is causally upstream of or within step 16 (vasodilation) [mutant phenotype: PMID 17272743]
16. vasodilation
   part of: response to angiotensin [PMID 17272743]